A human disease entry

[Genes]
  SLC25A1 (solute carrier family 25 member 1)

This disease is Combined D-2- and L-2-hydroxyglutaric aciduria.
KEGG disease H02304
Category: Inherited metabolic disorder

Combined D-2- and L-2-hydroxyglutaric aciduria (D,L-2-HGA), characterized by elevated levels of both D-2-hydroxyglutarate (HG) and L-2-HG in body fluids, mainly manifests in a severe neonatal epileptic encephalopathy, absence of developmental progress, and often early death. Recessive mutations in SLC25A1, the mitochondrial citrate carrier, have been reported in individuals with D,L-2-HGA.

[Classification]
  Human diseases in ICD-11 classification > 05 Endocrine, nutritional or metabolic diseases > Metabolic disorders > Inborn errors of metabolism > 5C50  Inborn errors of amino acid or other organic acid metabolism

[Cross-references]
  ICD-11: 5C50.E1
  MeSH: C535306
  OMIM: 615182

[References]
  Nota B et al. Deficiency in SLC25A1, encoding the mitochondrial citrate carrier, causes combined D-2- and L-2-hydroxyglutaric aciduria. Am J Hum Genet 92:627-31 (2013) doi:10.1016/j.ajhg.2013.03.009
  Muntau AC et al. Combined D-2- and L-2-hydroxyglutaric aciduria with neonatal onset encephalopathy: a third biochemical variant of 2-hydroxyglutaric aciduria? Neuropediatrics 31:137-40 (2000) doi:10.1055/s-2000-7497
